Organism: Bacillus subtilis (strain 168)

Member: 8-amino-7-oxononanoate synthase 2, gene bioF (BSU30220), UniProt P53556, EC 2.3.1.47
  6-carboxyhexanoyl-[ACP] + L-alanine + H(+) = (8S)-8-amino-7-oxononanoate + holo-[ACP] + CO2 [RHEA:42288]
  Cofactors: pyridoxal 5'-phosphate
Member: Biotin biosynthesis cytochrome P450, gene bioI (BSU30190), UniProt P53554, EC 1.14.14.46
  a C2-C8-saturated long-chain fatty acyl-[ACP] + 2 reduced [flavodoxin] + 3 O2 = 6-carboxyhexanoyl-[ACP] + a fatty aldehyde + 2 oxidized [flavodoxin] + 3 H2O + 3 H(+) [RHEA:52852] PMID:11368323
  Cofactors: heme
Member: 8-amino-7-oxononanoate synthase 1, gene kbl (BSU17000), UniProt O31777, EC 2.3.1.47
  6-carboxyhexanoyl-[ACP] + L-alanine + H(+) = (8S)-8-amino-7-oxononanoate + holo-[ACP] + CO2 [RHEA:42288]
  Cofactors: pyridoxal 5'-phosphate

Sub-pathway: 7,8-diaminononanoate from 8-amino-7-oxononanoate (Lys route)
Member: L-Lysine--8-amino-7-oxononanoate transaminase, gene bioK (BSU30230), UniProt P53555, EC 2.6.1.105
  (8S)-8-amino-7-oxononanoate + L-lysine = (7R,8S)-7,8-diammoniononanoate + (S)-2-amino-6-oxohexanoate [RHEA:26329] PMID:15880481
  Cofactors: pyridoxal 5'-phosphate
  Regulation: Inhibited by 7-keto-8-aminopelargonic acid at concentrations above 80 uM.
  Location: Cytoplasm
  Evidence for the pathway: curator inference (PMID:15880481)

Sub-pathway: biotin from 7,8-diaminononanoate
Step 1 of 2: ATP-dependent dethiobiotin synthetase BioD, gene bioD (BSU30210), UniProt P53558, EC 6.3.3.3
  (7R,8S)-7,8-diammoniononanoate + CO2 + ATP = (4R,5S)-dethiobiotin + ADP + phosphate + 3 H(+) [RHEA:15805]
  Cofactors: Mg(2+)
  Location: Cytoplasm
  Function: Catalyzes a mechanistically unusual reaction, the ATP-dependent insertion of CO2 between the N7 and N8 nitrogen atoms of 7,8-diaminopelargonic acid (DAPA, also called 7,8-diammoniononanoate) to form a ureido ring.
  Evidence for the pathway: by sequence model
Step 2 of 2: Biotin synthase, gene bioB (BSU30200), UniProt P53557, EC 2.8.1.6
  (4R,5S)-dethiobiotin + (sulfur carrier)-SH + 2 reduced [2Fe-2S]-[ferredoxin] + 2 S-adenosyl-L-methionine = (sulfur carrier)-H + biotin + 2 5'-deoxyadenosine + 2 L-methionine + 2 oxidized [2Fe-2S]-[ferredoxin] [RHEA:22060]
  Cofactors: [4Fe-4S] cluster, [2Fe-2S] cluster
  Evidence for the pathway: by sequence model

Pathway: biotin biosynthesis (cofactor biosynthesis) in Bacillus subtilis (strain 168).
